7-(o-beta-glucopyranosyl)-2-oxindole-3-acetic acid (cpd22206) in ModelSEED biochemistry

formula C16H18NO9, charge -1, mass 369.0; SMILES O=C([O-])CC1C(=O)Nc2c(O[C@@H]3O[C@H](CO)[C@@H](O)[C@H](O)[C@H]3O)cccc21; InChIKey GJXGLYODFWLYHO-PNNKGAHQSA-M

Synonyms: 7-hydroxy-2-indolinone-3-acetic acid-7'-o-glucoside; 7-hydroxy-2-oxindole-3-acetate glucoside

MetaCyc 7-HYDROXY-2-OXINDOLE-3-ACETIC-ACID-GLUCO

Formed in:
- 7-hydroxy-2-indolinone-3-acetic acid + Glucosylated-Glucose-Acceptors <=> 7-(o-beta-glucopyranosyl)-2-oxindole-3-acetic acid + Non-Glucosylated-Glucose-Acceptors (rxn23842)
- 7-hydroxy-2-indolinone-3-acetic acid + Glucosylated-Glucose-Acceptors <=> 7-(o-beta-glucopyranosyl)-2-oxindole-3-acetic acid (rxn47337)